Protocadherin delta 2 to GABR1 signaling
KEGG network element N02005, Homo sapiens
Type: Reference

Definition:
PCDH19 -> GABRA1

Steps:
(1) PCDH19 activates GABRA1.

Genes:
- PCDH19; protocadherin 19 (GeneID 57526)
- GABRA1; gamma-aminobutyric acid type A receptor subunit alpha1 (GeneID 2554)

Network maps:
- Cadherin signaling (nt06549)

Pathways:
- Cadherin signaling (hsa04519)

References:
- Pancho A et al. Protocadherins at the Crossroad of Signaling Pathways. Front Mol Neurosci 13:117 (2020) doi:10.3389/fnmol.2020.00117
- Kowkabi S et al. PCDH19-clustering epilepsy, pathophysiology and clinical significance. Epilepsy Behav 154:109730 (2024) doi:10.1016/j.yebeh.2024.109730
